Reaction: PvSHMT <-> Pyridoxal phosphate + apo-PvSHMT (SABIO-RK)

Plasmodium vivax: glycine hydroxymethyltransferase (EC 2.1.2.1), A5K8L9. Source: Serine hydroxymethyltransferase from Plasmodium vivax is different in substrate specificity from its homologues (PMID 19549189).
  PvSHMT => Pyridoxal phosphate + apo-PvSHMT; Kd(Pyridoxal 5'-phosphate) 1.4e-07 ± 1e-08 M, concentration(PvSHMT) 2.4e-05 M